KEGG_RIBOSOME
Arabidopsis thaliana, PlantGSEA

Ribosome

Collection: other

Genes (215):
AT1G02830, AT1G07070, AT1G08360, AT1G09690, AT1G12960, AT1G15250, AT1G18540, AT1G23410, AT1G26880, AT1G27400, AT1G33120, AT1G36240, AT1G41880, AT1G52300, AT1G56045, AT1G57860, AT1G58684, AT1G58983, AT1G59359, AT1G67430, AT1G70600, AT1G74050, AT1G74060, AT1G74270, AT1G77750,
AT1G77940, AT1G80750, AT2G01250, AT2G03130, AT2G04390, AT2G05220, AT2G09990, AT2G16360, AT2G17360, AT2G18400, AT2G19730, AT2G19740, AT2G20060, AT2G20450, AT2G25210, AT2G27720, AT2G31610, AT2G32060, AT2G32220, AT2G34480, AT2G36160, AT2G36170, AT2G37190, AT2G37600, AT2G39390,
AT2G39590, AT2G40010, AT2G40510, AT2G40590, AT2G41840, AT2G43030, AT2G43460, AT2G44860, AT2G45710, AT2G47570, AT2G47610, AT3G02080, AT3G02190, AT3G04230, AT3G04840, AT3G04920, AT3G06680, AT3G06700, AT3G09200, AT3G09500, AT3G09680, AT3G10610, AT3G10950, AT3G11250, AT3G11510,
AT3G12370, AT3G13120, AT3G13580, AT3G14600, AT3G16080, AT3G16780, AT3G18760, AT3G22230, AT3G23390, AT3G24830, AT3G28500, AT3G28900, AT3G48960, AT3G49080, AT3G49910, AT3G51190, AT3G52580, AT3G53430, AT3G53870, AT3G53890, AT3G54210, AT3G55170, AT3G55750, AT3G56340, AT3G57490,
AT3G59540, AT3G60245, AT3G60770, AT3G62870, AT4G01310, AT4G02230, AT4G10450, AT4G13170, AT4G15000, AT4G16720, AT4G17390, AT4G18100, AT4G26230, AT4G27090, AT4G29410, AT4G30800, AT4G31985, AT4G34555, AT4G34670, AT4G36130, AT4G39200, AT5G02450, AT5G02610, AT5G02870, AT5G02960,
AT5G03850, AT5G09490, AT5G09500, AT5G09510, AT5G15200, AT5G15220, AT5G15520, AT5G16130, AT5G18380, AT5G20180, AT5G20290, AT5G22440, AT5G23900, AT5G24510, AT5G27700, AT5G27770, AT5G27850, AT5G28060, AT5G35530, AT5G39850, AT5G40040, AT5G43640, AT5G46160, AT5G47700, AT5G47930,
AT5G48760, AT5G52650, AT5G55140, AT5G56670, AT5G56710, AT5G58420, AT5G59240, AT5G60670, AT5G61170, AT5G62300, AT5G63070, AT5G64650, AT5G67510, ATL5, EMB1080, emb1129, emb1473, emb2171, EMB2296, emb2386, EMB3010, EMB3105, EMB3113, HLL, PDE338,
PFL, PGY2, PRPL11, RLK902, RPL10B, RPL12-A, RPL12-B, RPL12-C, RPL15, RPL18, RPL21C, RPL23AA, RPL23AB, RPL24A, RPL27AB, RPL34, RPL3B, RPL5B, RPL9, RPS1, RPS10B, RPS11-BETA, RPS13A, RPS14, rps15ab,
RPS15AD, RPS17, RPS19, RPS28, RPS5B, RPS6, RPS9, RS27A, SAC52, SAG24, SSR16, STV1, UBQ5, UBQ6, XW6
